MNXR113226: S-adenosyl-L-methionine:mycinamicin III 3''-O-methyltransferase

Reaction: S-adenosyl-L-homocysteine + H(+) + mycinamicin IV = S-adenosyl-L-methionine + mycinamicin III
Mass and charge balanced.
EC numbers: 2.1.1.237 (mycinamicin III 3''-O-methyltransferase)

The same reaction in each source database:
- KEGG R09823 (S-adenosyl-L-methionine:mycinamicin III 3''-O-methyltransferase): Mycinamicin III + S-Adenosyl-L-methionine <=> Mycinamicin IV + S-Adenosyl-L-homocysteine
- MetaCyc RXN-12800: S-adenosyl-L-methionine + mycinamicin III => S-adenosyl-L-homocysteine + mycinamicin IV + H+
- Rhea 31639: mycinamicin III + S-adenosyl-L-methionine = mycinamicin IV + S-adenosyl-L-homocysteine + H(+)
- ModelSEED rxn16664 (S-adenosyl-L-methionine:mycinamicin III 3''-O-methyltransferase; MycF; R09823; mycinamicin III 3''-O-methyltransferase): S-Adenosyl-L-methionine + Mycinamicin III = S-Adenosyl-homocysteine + H+ + Mycinamicin IV
